The molecular mechanism proposed for the induction of apoptosis by chrysotile asbestos in A549 human bronchoalveolar carcinoma cells
The c-Jun N-terminal kinase signaling pathway mediates chrysotile asbestos-induced alveolar epithelial cell apoptosis. PENG LI, et al. Mol Med Rep. 2015 May;11(5):3626-3634. PMC4735687, Figure 6

A schematic representation of the molecular mechanism proposed for the induction of apoptosis by chrysotile asbestos in A549 human bronchoalveolar carcinoma cells. The results from the present study support a pathway by which chrysotile asbestos induces apoptosis via the activation of c-Jun N-terminal kinase (JNK), resulting in mitochondrial disruption, the release of cytochrome c and finally the activation of a cascade of caspases. JNK, c-Jun N-terminal kinase; MAPK, mitogen-activated protein kinases; BAX, B cell lymphoma-2 (Bcl-2) associated X protein; BAK, Bcl-2 homologous antagonist killer; Cyt C, cytochrome c; PARP, poly (ADP-ribose) polymerase; Sp00125, JNK inhibitor.

Automatic matches of the figure's words to Homo sapiens gene names (unchecked): PARP3, PARP4, PARP14, PARP15, PARP1, BAK1, PARP9, PARP16, TIPARP, PARP10, PARP11, TNKS2, BAX, PARP6, TNKS, PARP8, PARP12, PARP2, TP53, MAPK8
